Regulon: argR regulon
Organism: Corynebacterium glutamicum ATCC 13032
Source: CoryneRegNet 7
Regulator gene: cg1585

Repressed targets (12):
Operon starting at cg1814
  - carB (cg1813): predicted
  - carA (cg1814): site tgcatagtatgca and tgcatataatgca and tgaataaactaca, predicted
Operon starting at cg0229
  - gltD (cg0230): predicted, PMID 19707750
  - gltB (cg0229): predicted, PMID 19707750
- pyrF (cg1812): predicted
- gdh (cg2280): predicted, PMID 19707750
Operon starting at cg1580
  - argJ (cg1581): experimental, PMID 21559975
  - argD (cg1583): experimental, PMID 21559975
  - argR (cg1585): experimental, PMID 21559975
  - argC (cg1580): site tgaataatttgca and tgcataacgtgta, experimental, PMID 21559975
  - argB (cg1582): experimental, PMID 21559975, 21115700
  - argF (cg1584): experimental, PMID 21559975
